RFC4
Organism: Homo sapiens
Identifier: P35249
Protein name: Replication factor C subunit 4

Regulation collected from pathway and interaction resources:
1. CDK4 (Cyclin-dependent kinase 4) acts on RFC4 [HPRD, PhosphoPoint, SPIKE; PMID 10353443, 16189514]
2. BRD4 (Bromodomain-containing protein 4) acts on RFC4 [HPRD, PhosphoPoint; PMID 12192049]
3. YWHAZ (14-3-3 protein zeta/delta) inhibits RFC4 [SPIKE, Wang; PMID 15161933]
4. Signalling regulators without a cited paper, each activates RFC4: MCM7, POLD1, POLD2, POLD3, POLD4, POLE, POLE2 [Wang]
5. AR (Androgen receptor) regulates transcription of RFC4 [HTRIdb; PMID 20610535]
6. E2F4 (Transcription factor E2F4) induces transcription of RFC4 [DoRothEA-A, ENCODE-proximal, HTRIdb, PAZAR, RegNetwork, TRED, DoRothEA confidence A; PMID 17531812]
7. Binding partners, no direction known: CHTF18 [HINT, HPRD; PMID 12930902, 33961781, 38669181, 11486023]; HDAC1 [HPRD, SPIKE; PMID 12045192, 16189514]; PCNA [DIP, HINT, HPRD, SPIKE; PMID 12400013, 26496610, 35271311, 38669181, 9228079, 10051561, 12171929, 16189514]; RAD1 [HINT, Wang; PMID 33961781, 35819203]; RAD17 [DIP, HINT, HPRD, SPIKE, Wang; PMID 12400013, 14605214, 14624239, 33961781, 35271311, 35819203, 11907025, 16189514]; RFC1 [HINT, SPIKE, Wang; PMID 33961781, 9092549, 9488738, 17145710]; RFC2 [HINT, HPRD, IntAct, SPIKE, Wang; PMID 15655353, 33961781, 35819203, 38669181, 8692848, 9092549, 9228079, 9488738, 17145710]; RFC3 [HINT, HPRD, HuRI, IntAct, SPIKE, Wang; PMID 33961781, 35819203, 38669181, 8692848, 9092549, 9488738, 32296183, 17145710]; RFC5 [HINT, HPRD, HuRI, IntAct, SPIKE, Wang; PMID 33961781, 35819203, 38669181, 9092549, 9488738, 8692848, 9228079, 16189514, 25416956, 29892012, 30021884, 31515488, 32296183]; RNF41 [HINT, HuRI, IntAct; PMID 27803151, 21516116, 25416956, 32296183]

Intercellular roles and location: intracellular